MNXR163937: reaction in the MetaNetX namespace

Reaction: Fe(II)-heme o (MNXM1107744) + Acceptor (MNXM8975) + H2O (WATER) = a reduced two electron carrier (MNXM36) + Fe(II)-heme i (MNXM818369)
Not balanced or not checked.
Compounds:
- Fe(II)-heme o (MNXM1107744; chebi:60530), C49H56FeN4O5, charge -2, SMILES C=CC1=C(C)C2=[N+]3C1=CC1=C(C)C(CCC(=O)[O-])=C4C=C5C(CCC(=O)[O-])=C(C)C6=[N+]5[Fe-2]3(N3C(=C6)C(C)=C([C@@H](O)CC/C=C(\C)CC/C=C(\C)CCC=C(C)C)C3=C2)N14
- Acceptor (MNXM8975; keggC:C00028)
- H2O (WATER; mnx:WATER), H2O, charge 0, SMILES [H]O[H]
- a reduced two electron carrier (MNXM36; metacycM:Donor-H2), H4*, charge 0, SMILES [H][*]([H])([H])[H]
- Fe(II)-heme i (MNXM818369; chebi:147291), C49H56FeN4O6, charge -2, SMILES C=CC1=C(C)C2=CC3=C([C@@H](O)CC/C=C(\C)CC/C=C(\C)CCC=C(C)C)C(C)=C4C=C5C(CO)=C(CCC(=O)[O-])C6=[N+]5[Fe-2]5(N7C(=CC1=[N+]25)C(C)=C(CCC(=O)[O-])C7=C6)N43

The same reaction in each source database:
- MetaCyc RXN-18428: ferroheme o + H2O + an oxidized electron carrier => ferroheme i + a reduced two electron carrier
